probable ATP-binding component of ABC transporter (PA4861)

Organism: Pseudomonas aeruginosa PAO1
Location: Cytoplasmic Membrane
Specific function: ATP binding, ATPase activity

Gene Ontology
Function: ATP binding; ATPase activity